References for The Vibrio Holin (Vibrio Holin) Family (TC 1.E.30)
============================================================

Krupovic, M., R. Daugelavicius, and D.H. Bamford. (2007). A novel lysis system in PM2, a lipid-containing marine double-stranded DNA bacteriophage. Mol. Microbiol. 64: 1635-1648.